MNXR100601: LPS heptose kinase II LPS core synthesis

Reaction: Heptosyl phospho heptosyl heptosyl kdo2 lipidA with laurate + ATP = R1 inner core oligosaccharide lipid A E coli with laurate + ADP
Not balanced or not checked.
Compounds:
- Heptosyl phospho heptosyl heptosyl kdo2 lipidA with laurate (MNXM149060; biggM:hphhlipaB)
- ATP (MNXM3; chebi:30616), C10H12N5O13P3, charge -4, SMILES NC1=NC=NC2=C1N=CN2[C@@H]1O[C@H](COP(=O)([O-])OP(=O)([O-])OP(=O)([O-])[O-])[C@@H](O)[C@H]1O
- R1 inner core oligosaccharide lipid A E coli with laurate (MNXM149182; biggM:icolipaBR1)
- ADP (MNXM40333; chebi:456216), C10H12N5O10P2, charge -3, SMILES NC1=NC=NC2=C1N=CN2[C@@H]1O[C@H](COP(=O)([O-])OP(=O)([O-])[O-])[C@@H](O)[C@H]1O

The same reaction in each source database:
- BiGG HEPKB2 (LPS heptose kinase II LPS core synthesis): ADP C10H12N5O10P2 + H+ + R1 inner core oligosaccharide lipid A  E coli  with laurate C129H206N2O63P4 = ATP C10H12N5O13P3 + Heptosyl phospho heptosyl heptosyl kdo2 lipidA with laurate C122H195N2O54P3
